Reaction: 1-5,8,11,14,17-eicosapentaenoyl-2-4,7,10,13,16,19-docosahexaenoyl-sn-glycerol-3-phosphate (MNXM1093581) + ethanolamine (MNXM218) = Phosphatidylethanolamine(20:5(5Z,8Z,11Z,14Z,17Z)/22:6(4Z,7Z,10Z,13Z,16Z,19Z)) (MNXM1093908) + H2O (WATER)
Not balanced or not checked.
Compounds:
- 1-5,8,11,14,17-eicosapentaenoyl-2-4,7,10,13,16,19-docosahexaenoyl-sn-glycerol-3-phosphate (MNXM1093581; biggM:pa205n3226n3)
- ethanolamine (MNXM218; chebi:57603), C2H8NO, charge 1, SMILES [NH3+]CCO
- Phosphatidylethanolamine(20:5(5Z,8Z,11Z,14Z,17Z)/22:6(4Z,7Z,10Z,13Z,16Z,19Z)) (MNXM1093908; biggM:pe205n3226n3)
- H2O (WATER; mnx:WATER), H2O, charge 0, SMILES [H]O[H]

The same reaction in each source database:
- BiGG: Ethanolamine + H+ + 1-5,8,11,14,17-eicosapentaenoyl-2-4,7,10,13,16,19-docosahexaenoyl-sn-glycerol-3-phosphate = H2O H2O + Phosphatidylethanolamine(20:5(5Z,8Z,11Z,14Z,17Z)/22:6(4Z,7Z,10Z,13Z,16Z,19Z))

Names: Phospholipase D (20:5(5Z,8Z,11Z,14Z,17Z)/22:6(4Z,7Z,10Z,13Z,16Z,19Z)) (phosphatidylethanolamine)

Source identifiers: BiGG PLDPE_EPA_DHA_c
MetaNetX MNXR162193
